# elongin-A
KEGG ortholog K15076
Symbol: ELOA, TCEB3

Functional classification
KEGG Orthology (KO) > Brite Hierarchies > Protein families: genetic information processing > DNA repair and recombination proteins
DNA repair and recombination proteins > Eukaryotic type > SSBR (single strand breaks repair) > NER (nucleotide excision repair) > Other NER factors

Genes in model organisms
Homo sapiens (human): ELOA2, ELOA
Mus musculus (house mouse): Eloa
Drosophila melanogaster (fruit fly): EloA
Caenorhabditis elegans (nematode): tceb-3
Rattus norvegicus (rat): Eloa
Danio rerio (zebrafish): eloa, eloal

References
Aso T et al. Identification and characterization of Elongin A2, a new member of the Elongin family of transcription elongation factors, specifically expressed in the testis. J Biol Chem 275:6546-52 (2000) doi:10.1074/jbc.275.9.6546
Yamazaki K et al. Identification and biochemical characterization of a novel transcription elongation factor, Elongin A3. J Biol Chem 277:26444-51 (2002) doi:10.1074/jbc.M202859200
